SNORD116-12 (Homo sapiens): relations recorded in Comparative Toxicogenomics Database

SNORD116-12 is affected by benzo[a]pyrene [PMID 27901495].